Organism: Escherichia coli O139:H28 (strain E24377A / ETEC)

Sub-pathway: L-histidine from 5-phospho-alpha-D-ribose 1-diphosphate
Step 1 of 9: ATP phosphoribosyltransferase, gene hisG (EcE24377A_2310), UniProt A7ZNJ1, EC 2.4.2.17
  1-(5-phospho-beta-D-ribosyl)-ATP + diphosphate = 5-phospho-alpha-D-ribose 1-diphosphate + ATP [RHEA:18473]
  Cofactors: Mg(2+)
  Regulation: Feedback inhibited by histidine.
  Location: Cytoplasm
  Evidence for the pathway: by sequence model
Step 4 of 9: 1-(5-phosphoribosyl)-5-[(5-phosphoribosylamino)methylideneamino] imidazole-4-carboxamide isomerase, gene hisA (EcE24377A_2315), UniProt A7ZNJ6, EC 5.3.1.16
  1-(5-phospho-beta-D-ribosyl)-5-[(5-phospho-beta-D-ribosylamino)methylideneamino]imidazole-4-carboxamide = 5-[(5-phospho-1-deoxy-D-ribulos-1-ylimino)methylamino]-1-(5-phospho-beta-D-ribosyl)imidazole-4-carboxamide [RHEA:15469]
  Location: Cytoplasm
  Evidence for the pathway: by sequence model
Step 5 of 9: Imidazole glycerol phosphate synthase subunit HisF, gene hisF (EcE24377A_2316), UniProt A7ZNJ7, EC 4.3.2.10
  5-[(5-phospho-1-deoxy-D-ribulos-1-ylimino)methylamino]-1-(5-phospho-beta-D-ribosyl)imidazole-4-carboxamide + L-glutamine = D-erythro-1-(imidazol-4-yl)glycerol 3-phosphate + 5-amino-1-(5-phospho-beta-D-ribosyl)imidazole-4-carboxamide + L-glutamate + H(+) [RHEA:24793]
  Location: Cytoplasm
  Function: IGPS catalyzes the conversion of PRFAR and glutamine to IGP, AICAR and glutamate. The HisF subunit catalyzes the cyclization activity that produces IGP and AICAR from PRFAR using the ammonia provided by the HisH subunit.
  Evidence for the pathway: by sequence model
Step 7 of 9: Histidinol-phosphate aminotransferase, gene hisC (EcE24377A_2312), UniProt A7ZNJ3, EC 2.6.1.9
  L-histidinol phosphate + 2-oxoglutarate = 3-(imidazol-4-yl)-2-oxopropyl phosphate + L-glutamate [RHEA:23744]
  Cofactors: pyridoxal 5'-phosphate
  Evidence for the pathway: by sequence model

Pathway: L-histidine biosynthesis (amino-acid biosynthesis) in Escherichia coli O139:H28 (strain E24377A / ETEC).
